Reaction: H2O + trans-3-Chloroacrylic acid <-> 3-Oxopropanoate + HCl (SABIO-RK)

Pseudomonas pavonaceae: In C-halide compounds (EC 3.8.1), caaD2 (Q9EV84), caaD1 (Q9EV85), caaD1 (Q9EV85). Source: Reactions of trans-3-chloroacrylic acid dehalogenase with acetylene substrates: consequences of and evidence for a hydration reaction (PMID 12873137).
  trans-3-Chloroacrylic acid + H2O => HCl + 3-Oxopropanoate; recombinant; pH 9, 23 °C; kcat 3.8 ± 0.1 s^-1, kcat/Km(trans-3-Chloroacrylic acid) 1.2e+05 M^-1 s^-1, concentration(trans-3-Chloroacrylic acid) 1e-05 to 0.00015 M, concentration(unknown compound) 0.033 mg/ml, Km(trans-3-Chloroacrylic acid) 3.1e-05 ± 2e-06 M